Glyoxylate and dicarboxylate metabolism in Corynebacterium striatum
Subsystem of iCstr1054FB23 (BioModels MODEL2304270001), a genome-scale metabolic model of Corynebacterium striatum. It holds 22 reactions and 27 genes.

reaction | equation | compartment | EC | gene rule | PMID
ACACT1r: Acetyl-CoA C-acetyltransferase | 2 Acetyl-CoA <-> Acetoacetyl-CoA + Coenzyme A | default | 2.3.1.9 | I6I11_08690 or I6I11_12565 or I6I11_00340 | -
CAT: Catalase | 2 Hydrogen peroxide -> 2 H2O + O2 | default | 1.11.1.21, 1.11.1.6 | I6I11_10200 | -
FCOAH2: Formyl coa hydrolase | Formyl-CoA(4-) + H2O -> Coenzyme A + Formate + H+ | default | 3.1.2.10 | I6I11_03225 | -
FDH: Formate dehydrogenase | Formate + Nicotinamide adenine dinucleotide -> CO2 + Nicotinamide adenine dinucleotide - reduced | default | 1.2.1.2 | I6I11_11595 or (I6I11_00880 and I6I11_00875) | -
FORAMD | Formamide + H2O -> Formate + Ammonium | default | 3.5.1.49 | - | -
GCALDD: Glycolaldehyde dehydrogenase | Glycolaldehyde + H2O + Nicotinamide adenine dinucleotide -> Glycolate + 2 H+ + Nicotinamide adenine dinucleotide - reduced | default | 1.2.1.21 | I6I11_07350 | -
GLYCTO1: Glycolate oxidase | Glycolate + O2 -> Glyoxylate + Hydrogen peroxide | default | 1.1.3.15 | I6I11_01145 | -
GLXCL: Glyoxalate carboligase | 2 Glyoxylate + H+ -> 2-Hydroxy-3-oxopropanoate + CO2 | default | 4.1.1.47 | I6I11_12895 | -
GLYCLTDx: Glycolate dehydrogenase (NAD) | Glyoxylate + H+ + Nicotinamide adenine dinucleotide - reduced -> Glycolate + Nicotinamide adenine dinucleotide | default | 1.1.1.26, 1.1.1.29, 1.1.1.79 | I6I11_10995 or I6I11_05730 | -
GLYCLTDy: Glycolate dehydrogenase (NADP) | Glyoxylate + H+ + Nicotinamide adenine dinucleotide phosphate - reduced -> Glycolate + Nicotinamide adenine dinucleotide phosphate | default | 1.1.1.79 | I6I11_05730 | -
GLNS: Glutamine synthetase | ATP + L-Glutamate + Ammonium -> ADP + L-Glutamine + H+ + Phosphate | default | 6.3.1.2 | I6I11_04960 or I6I11_05035 | -
HPYRRx: Hydroxypyruvate reductase (NADH) | H+ + Hydroxypyruvate + Nicotinamide adenine dinucleotide - reduced -> (R)-Glycerate + Nicotinamide adenine dinucleotide | default | 1.1.1.26, 1.1.1.29, 1.1.1.81 | I6I11_05730 | -
GLYCK: Glycerate kinase | ATP + (R)-Glycerate -> 3-Phospho-D-glycerate + ADP + H+ | default | 2.7.1.31 | I6I11_03425 or I6I11_04390 | -
GLYCK2: Glycerate kinase | ATP + (R)-Glycerate -> D-Glycerate 2-phosphate + ADP + H+ | default | 2.7.1.165, 2.7.1.31 | I6I11_03425 or I6I11_04390 | -
HPYRRy: Hydroxypyruvate reductase (NADPH) | H+ + Hydroxypyruvate + Nicotinamide adenine dinucleotide phosphate - reduced -> (R)-Glycerate + Nicotinamide adenine dinucleotide phosphate | default | 1.1.1.79, 1.1.1.81 | I6I11_05730 | -
MDH: Malate dehydrogenase | L-Malate + Nicotinamide adenine dinucleotide <-> H+ + Nicotinamide adenine dinucleotide - reduced + Oxaloacetate | default | 1.1.1.299, 1.1.1.37 | I6I11_05540 or I6I11_05865 | -
CS: Citrate synthase | Acetyl-CoA + H2O + Oxaloacetate -> Citrate + Coenzyme A + H+ | default | 2.3.3.1, 2.3.3.16, 2.3.3.3 | I6I11_13415 | -
PGLYCP: Phosphoglycolate phosphatase | 2-Phosphoglycolate + H2O -> Glycolate + Phosphate | default | 3.1.3.18 | I6I11_05100 | -
PPCOAC: Propionyl-CoA carboxylase | ATP + Bicarbonate + Propanoyl-CoA -> ADP + H+ + (S)-Methylmalonyl-CoA + Phosphate | default | 6.4.1.3 | I6I11_12325 and I6I11_12370 | -
GHMT2r: Glycine hydroxymethyltransferase, reversible | L-Serine + 5,6,7,8-Tetrahydrofolate <-> Glycine + H2O + 5,10-Methylenetetrahydrofolate | default | 2.1.2.1 | I6I11_00665 | -
GLYCL: Glycine Cleavage System | Glycine + Nicotinamide adenine dinucleotide + 5,6,7,8-Tetrahydrofolate -> CO2 + 5,10-Methylenetetrahydrofolate + Nicotinamide adenine dinucleotide - reduced + Ammonium | default | 1.4.4.2, 1.8.1.4, 2.1.2.10 | I6I11_04880 or I6I11_04885 or I6I11_04890 or (I6I11_04880 and I6I11_04890) | -
GLYCL_2: Glycine cleavage system, cytosol | CO2 + 5,10-Methylenetetrahydrofolate + Nicotinamide adenine dinucleotide - reduced + Ammonium -> Glycine + Nicotinamide adenine dinucleotide + 5,6,7,8-Tetrahydrofolate | default | 1.4.4.2, 1.8.1.4, 2.1.2.10 | I6I11_04885 | -